Curated chemical-gene interactions, Comparative Toxicogenomics Database
Organism: Homo sapiens

The compound results in increased activity of protein:
- NR1I2 (PMID 25455453)

Interactions in context:
- the compound inhibits the reaction [HMGB1 protein results in increased expression of AGER mRNA] (PMID 34755645)
- the compound inhibits the reaction [HMGB1 protein results in increased expression of and affects the localization of AGER protein] (PMID 34755645)
- the compound inhibits the reaction [HMGB1 protein results in increased expression of PTGS2 protein] (PMID 34755645)
- the compound inhibits the reaction [HMGB1 protein results in increased localization of TLR2 protein] (PMID 34755645)
- the compound inhibits the reaction [HMGB1 protein results in increased localization of TLR4 protein] (PMID 34755645)
- the compound inhibits the reaction [HMGB1 protein results in increased phosphorylation of MAPK1 protein] (PMID 34755645)
- the compound inhibits the reaction [HMGB1 protein results in increased phosphorylation of MAPK3 protein] (PMID 34755645)
- the compound inhibits the reaction [HMGB1 protein results in increased phosphorylation of NFKBIA protein] (PMID 34755645)
- the compound inhibits the reaction [HMGB1 protein results in increased secretion of IL1B protein] (PMID 34755645)
- the compound inhibits the reaction [HMGB1 protein results in increased secretion of IL6 protein] (PMID 34755645)
- the compound inhibits the reaction [HMGB1 protein results in increased secretion of TNF protein] (PMID 34755645)
- the compound inhibits the reaction [Lipopolysaccharides results in increased secretion of HMGB1 mRNA] (PMID 34755645)
- the compound inhibits the reaction [Lipopolysaccharides results in increased secretion of HMGB1 protein] (PMID 34755645)
- the compound inhibits the reaction [Poly I-C results in increased secretion of and affects the localization of HMGB1 protein] (PMID 34755645)
- UGT1A10 protein results in increased glucuronidation of the compound (PMID 15117964)
- UGT1A3 protein results in increased glucuronidation of the compound (PMID 15117964)
- UGT1A7 protein results in increased glucuronidation of the compound (PMID 15117964)
- UGT1A8 protein results in increased glucuronidation of the compound (PMID 15117964)

Effects on cell and tissue processes:
- the compound inhibits the reaction [[HMGB1 protein affects prostaglandin secretion] which results in increased secretion of Dinoprostone], in THP-1 Cells (PMID 34755645)
- the compound inhibits the reaction [[HMGB1 protein affects protein import into nucleus] which results in increased import of RELA protein], in THP-1 Cells (PMID 34755645)

Compound: Indoprofen (MeSH D007216)
